FOXP2
Organism: Homo sapiens

Complexes listed under this subunit:
1. FOXP2 x2, NFATC2 x2 [PDB; PDB:2as5]
2. FOXP1-FOXP2 transcription factor complex: FOXP2, FOXP1 [ComplexPortal; PMID 37485372, 14755292, 25027557]
3. FOXP2 transcription factor homodimer: FOXP2 x2 [ComplexPortal, PDB; PMID 16407075, 14755292, 25027557; PDB:2a07, PDB:2A07]